Glycine biosynthesis in Gluconobacter oxydans (strain 621H) (Gluconobacter suboxydans)

Class: Amino-acid biosynthesis

Sub-pathway: glycine from L-serine
Step 1 of 1: Serine hydroxymethyltransferase, gene glyA (GOX2310), UniProt Q5FNK4, EC 2.1.2.1
  (6R)-5,10-methylene-5,6,7,8-tetrahydrofolate + glycine + H2O = (6S)-5,6,7,8-tetrahydrofolate + L-serine [RHEA:15481]
  Cofactors: pyridoxal 5'-phosphate
  Location: Cytoplasm
  Evidence for the pathway: by sequence model
